Cadmium
Anas platyrhynchos, Comparative Toxicogenomics Database, MeSH D002104

Interactions in context:
- 3-methyladenine promotes the reaction [[cadmium sulfate results in increased abundance of Cadmium] which results in increased expression of BAK1 mRNA] (PMID 32836151)
- Acetylcysteine inhibits the reaction [[cadmium sulfate results in increased abundance of Cadmium] which results in increased expression of BAK1 mRNA] (PMID 31419506)
- [cadmium sulfate results in increased abundance of Cadmium] which results in increased expression of BAK1 mRNA (PMID 31419506, 32836151)
- 3-methyladenine promotes the reaction [[cadmium sulfate results in increased abundance of Cadmium] which results in increased expression of BAX mRNA] (PMID 32836151)
- [cadmium sulfate results in increased abundance of Cadmium] which results in increased expression of BAX mRNA (PMID 31419506, 32836151)
- 3-methyladenine promotes the reaction [[cadmium sulfate results in increased abundance of Cadmium] which results in decreased expression of BCL2 mRNA] (PMID 32836151)
- Acetylcysteine inhibits the reaction [[cadmium sulfate results in increased abundance of Cadmium] which results in decreased expression of BCL2 mRNA] (PMID 31419506)
- [cadmium sulfate results in increased abundance of Cadmium] which results in decreased expression of BCL2 mRNA (PMID 31419506, 32836151)
- [cadmium sulfate results in increased abundance of Cadmium] which results in increased expression of BECN1 mRNA (PMID 32836151)
- 3-methyladenine promotes the reaction [[cadmium sulfate results in increased abundance of Cadmium] which results in increased expression of and results in increased cleavage of CASP3 protein] (PMID 32836151)
- 3-methyladenine promotes the reaction [[cadmium sulfate results in increased abundance of Cadmium] which results in increased expression of CASP3 mRNA] (PMID 32836151)
- Acetylcysteine inhibits the reaction [[cadmium sulfate results in increased abundance of Cadmium] which results in increased expression of CASP3 mRNA] (PMID 31419506)
- [cadmium sulfate results in increased abundance of Cadmium] which results in increased expression of and results in increased cleavage of CASP3 protein (PMID 32836151)
- [cadmium sulfate results in increased abundance of Cadmium] which results in increased expression of CASP3 mRNA (PMID 31419506, 32836151)
- Acetylcysteine inhibits the reaction [[cadmium sulfate results in increased abundance of Cadmium] which results in decreased activity of CAT protein] (PMID 31419506)
- [cadmium sulfate results in increased abundance of Cadmium] which results in decreased activity of CAT protein (PMID 31419506)
- 3-methyladenine promotes the reaction [[cadmium sulfate results in increased abundance of Cadmium] which results in increased expression of CYCS mRNA] (PMID 32836151)
- [cadmium sulfate results in increased abundance of Cadmium] which results in increased expression of CYCS mRNA (PMID 32836151)
- [cadmium sulfate results in increased abundance of Cadmium] which affects the expression of MAP1LC3A mRNA (PMID 32836151)
- 3-methyladenine inhibits the reaction [[cadmium sulfate results in increased abundance of Cadmium] which results in increased localization of and results in increased lipidation of MAP1LC3B protein] (PMID 32836151)
- [cadmium sulfate results in increased abundance of Cadmium] which results in increased expression of MAP1LC3B mRNA (PMID 32836151)
- [cadmium sulfate results in increased abundance of Cadmium] which results in increased localization of and results in increased lipidation of MAP1LC3B protein (PMID 32836151)
- [cadmium sulfate results in increased abundance of Cadmium] which results in decreased expression of MTOR mRNA (PMID 32836151)
- 3-methyladenine inhibits the reaction [[cadmium sulfate results in increased abundance of Cadmium] which results in decreased expression of SQSTM1 protein] (PMID 32836151)
- [cadmium sulfate results in increased abundance of Cadmium] which results in decreased expression of SQSTM1 mRNA (PMID 32836151)
- [cadmium sulfate results in increased abundance of Cadmium] which results in decreased expression of SQSTM1 protein (PMID 32836151)

Effects on cell and tissue processes:
- Acetylcysteine inhibits the reaction [[cadmium sulfate results in increased abundance of Cadmium] which results in increased apoptotic chromosome condensation], in Kidney Tubules, Epithelial Cells, Cells, Cultured, Cell Nucleus (PMID 31419506)
- [cadmium sulfate results in increased abundance of Cadmium] which results in increased apoptotic chromosome condensation, in Kidney Tubules, Epithelial Cells, Cells, Cultured, Cell Nucleus (PMID 31419506)
- Acetylcysteine inhibits the reaction [[cadmium sulfate results in increased abundance of Cadmium] which results in increased apoptotic process], in Kidney Tubules, Epithelial Cells, Cells, Cultured (PMID 31419506)
- [cadmium sulfate results in increased abundance of Cadmium] which results in increased apoptotic process, in Kidney Tubules, Epithelial Cells, Cells, Cultured (PMID 31419506)
- Acetylcysteine inhibits the reaction [[cadmium sulfate results in increased abundance of Cadmium] which results in decreased calcium-dependent ATPase activity], in Kidney Tubules, Epithelial Cells, Cells, Cultured (PMID 31419506)
- [cadmium sulfate results in increased abundance of Cadmium] which results in decreased calcium-dependent ATPase activity, in Kidney Tubules, Epithelial Cells, Cells, Cultured (PMID 31419506)
- Acetylcysteine inhibits the reaction [[cadmium sulfate results in increased abundance of Cadmium] which affects cellular calcium ion homeostasis], in Kidney Tubules, Epithelial Cells, Cells, Cultured, Intracellular Space (PMID 31419506)
- [cadmium sulfate results in increased abundance of Cadmium] which affects cellular calcium ion homeostasis, in Kidney Tubules, Epithelial Cells, Cells, Cultured, Intracellular Space (PMID 31419506)
- Acetylcysteine inhibits the reaction [[cadmium sulfate results in increased abundance of Cadmium] which results in decreased cellular metabolic process], in Kidney Tubules, Epithelial Cells, Cells, Cultured (PMID 31419506)
- [cadmium sulfate results in increased abundance of Cadmium] which results in decreased cellular metabolic process, in Kidney Tubules, Epithelial Cells, Cells, Cultured (PMID 31419506)
- [cadmium sulfate results in increased abundance of Cadmium] which results in decreased glutathione biosynthetic process, in Kidney Tubules, Epithelial Cells, Cells, Cultured (PMID 31419506)
- Acetylcysteine inhibits the reaction [[cadmium sulfate results in increased abundance of Cadmium] which results in decreased glutathione peroxidase activity], in Kidney Tubules, Epithelial Cells, Cells, Cultured, Cytoplasm (PMID 31419506)
- [cadmium sulfate results in increased abundance of Cadmium] which results in decreased glutathione peroxidase activity, in Kidney Tubules, Epithelial Cells, Cells, Cultured, Cytoplasm (PMID 31419506)
- Acetylcysteine inhibits the reaction [[cadmium sulfate results in increased abundance of Cadmium] which results in increased intracellular pH reduction], in Kidney Tubules, Epithelial Cells, Cells, Cultured, Intracellular Space (PMID 31419506)
- [cadmium sulfate results in increased abundance of Cadmium] which results in increased intracellular pH reduction, in Kidney Tubules, Epithelial Cells, Cells, Cultured, Intracellular Space (PMID 31419506)
- Acetylcysteine inhibits the reaction [[cadmium sulfate results in increased abundance of Cadmium] which results in increased lactate dehydrogenase activity], in Kidney Tubules, Epithelial Cells, Cells, Cultured, Extracellular Space (PMID 31419506)
- [cadmium sulfate results in increased abundance of Cadmium] which results in increased lactate dehydrogenase activity, in Kidney Tubules, Epithelial Cells, Cells, Cultured, Extracellular Space (PMID 31419506)
- Acetylcysteine inhibits the reaction [[[cadmium sulfate results in increased abundance of Cadmium] which results in increased lipid catabolic process] which results in increased abundance of Malondialdehyde], in Kidney Tubules, Epithelial Cells, Cells, Cultured, Cytoplasm (PMID 31419506)
- [cadmium sulfate results in increased abundance of Cadmium] which results in increased lipid catabolic process, in Kidney Tubules, Epithelial Cells, Cells, Cultured, Cytoplasm (PMID 31419506)
- [[cadmium sulfate results in increased abundance of Cadmium] which results in increased lipid catabolic process] which results in increased abundance of Malondialdehyde, in Kidney Tubules, Epithelial Cells, Cells, Cultured, Cytoplasm (PMID 31419506)
- 3-methyladenine promotes the reaction [[cadmium sulfate results in increased abundance of Cadmium] which results in increased negative regulation of mitochondrial membrane potential], in Kidney, Kidney Tubules, Epithelial Cells, Cells, Cultured (PMID 32836151)
- [cadmium sulfate results in increased abundance of Cadmium] which results in increased negative regulation of mitochondrial membrane potential, in Kidney, Kidney Tubules, Epithelial Cells, Cells, Cultured (PMID 32836151)
- Acetylcysteine inhibits the reaction [[cadmium sulfate results in increased abundance of Cadmium] which results in increased nucleus disassembly], in Kidney Tubules, Epithelial Cells, Cells, Cultured, Cell Nucleus (PMID 31419506)
- [cadmium sulfate results in increased abundance of Cadmium] which results in decreased nucleus disassembly, in Kidney Tubules, Epithelial Cells, Cells, Cultured, Cell Nucleus (PMID 31419506)
- 3-methyladenine promotes the reaction [[cadmium sulfate results in increased abundance of Cadmium] which results in increased positive regulation of apoptotic process], in Kidney, Kidney Tubules, Epithelial Cells, Cells, Cultured (PMID 32836151)
- [cadmium sulfate results in increased abundance of Cadmium] which results in increased positive regulation of apoptotic process, in Kidney, Kidney Tubules, Epithelial Cells, Cells, Cultured (PMID 32836151)
- 3-methyladenine inhibits the reaction [[cadmium sulfate results in increased abundance of Cadmium] which results in increased positive regulation of autophagy], in Kidney, Kidney Tubules, Epithelial Cells, Cells, Cultured (PMID 32836151)
- [cadmium sulfate results in increased abundance of Cadmium] which results in increased positive regulation of autophagy, in Kidney, Kidney Tubules, Epithelial Cells, Cells, Cultured (PMID 32836151)
- Acetylcysteine inhibits the reaction [[cadmium sulfate results in increased abundance of Cadmium] which results in decreased P-type sodium:potassium-exchanging transporter activity], in Kidney Tubules, Epithelial Cells, Cells, Cultured (PMID 31419506)
- [cadmium sulfate results in increased abundance of Cadmium] which results in decreased P-type sodium:potassium-exchanging transporter activity, in Kidney Tubules, Epithelial Cells, Cells, Cultured (PMID 31419506)
- Acetylcysteine inhibits the reaction [[cadmium sulfate results in increased abundance of Cadmium] which results in increased reactive oxygen species biosynthetic process], in Kidney Tubules, Epithelial Cells, Cells, Cultured (PMID 31419506)
- Acetylcysteine inhibits the reaction [[[cadmium sulfate results in increased abundance of Cadmium] which results in increased reactive oxygen species biosynthetic process] which results in increased abundance of Hydrogen Peroxide], in Kidney Tubules, Epithelial Cells, Cells, Cultured (PMID 31419506)
- [cadmium sulfate results in increased abundance of Cadmium] which results in increased reactive oxygen species biosynthetic process, in Kidney Tubules, Epithelial Cells, Cells, Cultured (PMID 31419506)
- [[cadmium sulfate results in increased abundance of Cadmium] which results in increased reactive oxygen species biosynthetic process] which results in increased abundance of Hydrogen Peroxide, in Kidney Tubules, Epithelial Cells, Cells, Cultured (PMID 31419506)
- Acetylcysteine inhibits the reaction [[cadmium sulfate results in increased abundance of Cadmium] which affects regulation of mitochondrial membrane potential], in Kidney Tubules, Epithelial Cells, Cells, Cultured, Mitochondrial Membranes (PMID 31419506)
- [cadmium sulfate results in increased abundance of Cadmium] which affects regulation of mitochondrial membrane potential, in Kidney Tubules, Epithelial Cells, Cells, Cultured, Mitochondrial Membranes (PMID 31419506)
- Acetylcysteine inhibits the reaction [[cadmium sulfate results in increased abundance of Cadmium] which results in decreased superoxide dismutase activity], in Kidney Tubules, Epithelial Cells, Cells, Cultured, Cytoplasm (PMID 31419506)
- [cadmium sulfate results in increased abundance of Cadmium] which results in decreased superoxide dismutase activity, in Kidney Tubules, Epithelial Cells, Cells, Cultured, Cytoplasm (PMID 31419506)
